NifA regulon
Zymomonas mobilis subsp. mobilis ZM4, RegPrecise 3

Biological process: Nitrogen fixation
Regulator family: Fis
Regulator locus tag: ZMO1816
Regulog: NifA - Sphingomonadales
Regulator type: Transcription factor
Regulation mode: activator
Size: 24 genes in 4 operons
Method: comparative genomics reconstruction; positions are relative to the first gene's start codon

Regulated operons:
Operon nifB-fdxN
  Sites: TGTCAGGCTGCATCCA at -427 (score 4); TTTACCGATACCGACA at -145 (score 3.8); TGTAAGAGTTAAGACA at -125 (score 3.5)
  nifB (ZMO1817): Nitrogenase FeMo-cofactor synthesis FeS core scaffold and assembly protein NifB
  fdxN (ZMO1818): 4Fe-4S ferredoxin, nitrogenase-associated
Operon nifH-nifD-nifK-nifE-nifN-nifX-PF03270-fdxB-nifQ
  Site: TGTCGCGCTTCGAACA at -179 (score 4.6)
  nifH (ZMO1823): Nitrogenase (molybdenum-iron) reductase and maturation protein NifH
  nifD (ZMO1824): Nitrogenase (molybdenum-iron) alpha chain (EC 1.18.6.1)
  nifK (ZMO1825): Nitrogenase (molybdenum-iron) beta chain (EC 1.18.6.1)
  nifE (ZMO1826): Nitrogenase FeMo-cofactor scaffold and assembly protein NifE
  nifN (ZMO1827): Nitrogenase FeMo-cofactor scaffold and assembly protein NifN
  nifX (ZMO1828): Nitrogenase FeMo-cofactor carrier protein NifX
  PF03270 (ZMO1829): Conserved hypothetical protein, probably related to nitrogen fixation protein
  fdxB (ZMO2028): Nitrogenase specific ferredoxin III protein FdxB
  nifQ (ZMO1831): Nitrogenase FeMo-cofactor synthesis molybdenum delivery protein NifQ
Operon iscN-nifU-nifS-nifV-nifW-modD
  Site: TGTTCAAAAGCCTACA at -143 (score 4.2)
  iscN (ZMO1832): Fe-S cofactor nitrogenase synthesis protein IscN
  nifU (ZMO1833): Iron-sulfur cluster assembly scaffold protein NifU
  nifS (ZMO1834): Cysteine desulfurase (EC 2.8.1.7), NifS subfamily
  nifV (ZMO1835): Homocitrate synthase (EC 2.3.3.14)
  nifW (ZMO1836): nitrogen fixation protein NifW
  modD (ZMO1837): Molybdenum transport system protein ModD
Operon rnfA-rnfB-rnfC-rnfD-rnfG-rnfE-rnfH
  Site: TGTCACTTTTGCGACA at -213 (score 4.4)
  rnfA (ZMO1814): Electron transport complex protein RnfA
  rnfB (ZMO1813): Electron transport complex protein RnfB
  rnfC (ZMO1812): Electron transport complex protein RnfC
  rnfD (ZMO1811): Electron transport complex protein RnfD
  rnfG (ZMO1810): Electron transport complex protein RnfG
  rnfE (ZMO1809): Electron transport complex protein RnfE
  rnfH (ZMO1808): Electron transport complex protein RnfH
